MRPL9: innate immunity interactions
Curated in InnateDB. Organism: Homo sapiens.

ZC3H3 interacts with MRPL9 (physical association). anti bait coimmunoprecipitation, epithelial cell, embryonic kidney cell line, PMID 26186194
ZNF22 interacts with MRPL9 (physical association). anti tag coimmunoprecipitation, epithelial cell, embryonic kidney cell line, PMID 26186194